Reaction: 2 a reduced ferredoxin [iron-sulfur] cluster + 2 H(+) + O2 + 1-18:3-2-16:1-monogalactosyldiacylglycerol = 2 an oxidized ferredoxin [iron-sulfur] cluster + 1-18:3-2-16:2-monogalactosyldiacylglycerol + 2 H2O
Mass and charge balanced.
Compounds:
- a reduced ferredoxin [iron-sulfur] cluster (MNXM169; metacycM:Reduced-ferredoxins), Fe2S2*8, charge 1, SMILES [*][*][Fe+2]1([*][*])[S-2][Fe+3]([*][*])([*][*])[S-2]1
- H(+) (MNXM1; mnx:PROTON), H, charge 1, SMILES [H+]
- O2 (MNXM735438; chebi:15379), O2, charge 0, SMILES O=O
- 1-18:3-2-16:1-monogalactosyldiacylglycerol (MNXM7980; metacycM:CPD-8076), C43H74O10, charge 0, SMILES CC/C=C\C/C=C\C/C=C\CCCCCCCC(=O)OC[C@H](CO[C@@H]1O[C@H](CO)[C@H](O)[C@H](O)[C@H]1O)OC(=O)CCCCC/C=C\CCCCCCCC
- an oxidized ferredoxin [iron-sulfur] cluster (MNXM178; metacycM:Oxidized-ferredoxins), Fe2S2*8, charge 2, SMILES [*][*][Fe+3]1([*][*])[S-2][Fe+3]([*][*])([*][*])[S-2]1
- 1-18:3-2-16:2-monogalactosyldiacylglycerol (MNXM7981; metacycM:CPD-8078), C43H72O10, charge 0, SMILES CC/C=C\C/C=C\C/C=C\CCCCCCCC(=O)OC[C@H](CO[C@@H]1O[C@H](CO)[C@H](O)[C@H](O)[C@H]1O)OC(=O)CCCCC/C=C\C/C=C\CCCCC
- H2O (WATER; mnx:WATER), H2O, charge 0, SMILES [H]O[H]

The same reaction in each source database:
- MetaCyc: 1-18:3-2-16:1-monogalactosyldiacylglycerol + dioxygen + 2 a reduced ferredoxin [iron-sulfur] cluster + 2 H+ => 1-18:3-2-16:2-monogalactosyldiacylglycerol + 2 H2O + 2 an oxidized ferredoxin [iron-sulfur] cluster

Names: acyl-lipid (n+3)-(Z)-desaturase (ferredoxin)
EC numbers: 1.14.19.23 (acyl-lipid (n+3)-(Z)-desaturase (ferredoxin))
Source identifiers: MetaCyc RXN-8308
MetaNetX MNXR122245
